Examples of prediction by eQTL signal convergence across distinct chromosomes
Precision drug repurposing via convergent eQTL-based molecules and pathway targeting independent disease-associated polymorphisms. Francesca Vitali, et al. Pac Symp Biocomput. 2019;24:308-319. PMC6425966, F3

A) Gold standard validation. In the drug repurposing network, we could confirm Etanercept as standard treatment for Rheumatoid arthritis. B) Drug repurposing. Our approach was able to predict Verapamil as a new potential treatment for gout, for which a retrospective study reports lower incidence of gout.

Candidate Homo sapiens genes, from OCR of the figure and alias matching: FCGR2C, KCNH2, KCNK7, CD40
